Organism: Homo sapiens

Regulation collected from pathway and interaction resources:
AR (Androgen receptor) regulates transcription of [this gene product] [HTRIdb; PMID 20610535]
Binding partners, no direction known: ENKUR [HINT, HuRI; PMID 36191189]

Intercellular roles and location: ecm, intracellular

Target: CFAP45
Identifier: Q9UL16
Protein name: Cilia- and flagella-associated protein 45